Pathway figure: Hsp27 Protects Adenocarcinoma Cells from UV-induced Apoptosis by Akt and p21 Dependent Pathway of Survival
Paper: Hsp27 Protects Adenocarcinoma Cells from UV-induced Apoptosis by Akt and p21 Dependent Pathway of Survival. Ragu Kanagasabai, et al. Mol Cancer Res. ;8(10):1399-1412. PMC3055274, F11

Caption: UV irradiation triggers three major signaling that are relevant to present work: 1. It causes DNA damage and p53 activation; 2. HSF-1 activation and transcription of heat shock proteins such as Hsp27; 3. activation of MAP kinases. The UV-induced p53 is transactivated to induce its target genes such as Bax, Bcl-2, p21 etc. The p21 involves cell cycle arrest at G1/S phase and leads to apoptosis (cell death pathway). On the other hand the UV-induced Hsp27 is phosphorylated by p38MAPK/MAPKAP-2 (also induced by UV). The p-Hsp27 plays multiple roles. It can negatively regulate the p53. Also the p-Hsp27 chaperones Akt and stabilizes. The Hsp27 stabilized Akt phosphorylates p21 and translocates it to cytoplasm, removing the cell cycle arrest so that the cells can actively go through the check points (cell survival pathway). Silencing Hsp27 makes the p53 to survive longer and continued presence of p21 in the nucleus for longer time, arresting cell cycle and leading to cell death. Thus Hsp27 is acting as switch between cell death and survival and indeed removal of transiently induced-Hsp27 could be an effective approach in UV-C therapy.
